MNXR180182: RXN1F-150

Reaction: gamma-carotene (MNXM1048) = trans-lycopene (MNXM683737)
Not balanced or not checked.
Compounds:
- gamma-carotene (MNXM1048; chebi:27740), C40H56, charge 0, SMILES CC(C)=CCC/C(C)=C/C=C/C(C)=C/C=C/C(C)=C/C=C/C=C(C)/C=C/C=C(C)/C=C/C1=C(C)CCCC1(C)C
- trans-lycopene (MNXM683737; seedM:cpd29956)
EC numbers: 5.5.1.-

The same reaction in each source database:
- ModelSEED rxn32532 (RXN1F-150; rxn1456_c): trans-lycopene = gamma-Carotene
